Organisms with evidence: Desmodium uncinatum, Lotus corniculatus
Source: MetaCyc

Steps:
1. a (2R,3S,4S)-leucoanthocyanidin + 2-oxoglutarate + oxygen => a (4S)- 2,3-dehydroflavan-3,4-diol + succinate + CO2 + H2O (EC 1.14.20.4)
   enzyme: (2R,3S,4S)-leucoanthocyanidin dioxygenase [Arabidopsis thaliana], encoded by LDOX (At4g22880); cofactors: Fe2+
   enzyme: anthocyanidin synthase [Camellia sinensis], encoded by ANS (Q5MG47)
2. a (4S)- 2,3-dehydroflavan-3,4-diol + H+ => an anthocyanidin with a 3-hydroxy group + H2O (spontaneous)
3. an anthocyanidin with a 3-hydroxy group + 2 NAD(P)H + H+ => a (2R,3R)-flavan-3-ol + 2 NAD(P)+ (EC 1.3.1.77)
   enzyme: anthocyanidin reductase [Camellia sinensis], encoded by ANR1 (H9LBK6), ANR2 (H9LAI7)
4. UDP-α-D-glucose + a (2R,3R)-flavan-3-ol => a (2R,3R)-flavan-3-ol-3'-O-glucoside + UDP + H+ (EC 2.4.1.M12)
   enzyme: (2R,3R)-flavan-3-ol glucosyltransferase [Medicago truncatula], encoded by UGT72L1 (B5SX65)
5. a (2R,3S,4S)-leucoanthocyanidin + NADPH + H+ => a (2R,3S)-flavan-3-ol + NADP+ + H2O (EC 1.17.1.3)
   enzyme: leucoanthocyanidin reductase, gene not recorded
   enzyme: leucoanthocyanidin reductase [Camellia sinensis], encoded by LAR (I1E425)
   enzyme: leucoanthocyanidin reductase [Desmodium uncinatum], encoded by LAR (LAR)
   enzyme: leucoanthocyanidin reductase [Lotus corniculatus], encoded by LAR1
6. UDP-α-D-glucose + a (2R,3S)-flavan-3-ol => a (2R,3S)-flavan-3-ol-3'-O-glucoside + UDP + H+ (EC 2.4.1.-)
   no enzyme is linked to this step in the database
7. a (2R,3R)-flavan-3-ol-3'-O-glucoside + a (2R,3S)-flavan-3-ol-3'-O-glucoside + oxygen => a proanthocyanidin + 2 H2O + 2 β-D-glucopyranose
   no enzyme is linked to this step in the database
   follows step 4

Genes (7): LDOX, ANS, ANR1, ANR2, UGT72L1, LAR, LAR1

Pathway name: proanthocyanidins biosynthesis from flavanols

Identifier: PWY-641
Pathway class: Proanthocyanidin Biosynthesis
Linked pathways: an anthocyanidin -> anthocyanin biosynthesis; (2R,3S,4S)-leucocyanidin -> leucopelargonidin and leucocyanidin biosynthesis; (2R,3S,4S)-leucopelargonidin -> leucopelargonidin and leucocyanidin biosynthesis
Expected taxonomic range: Tracheophyta
References: PMID 12376625, 11283341, 11549766, 12368498

Summary:
Proanthocyanin biosynthesis occurs in Arabidopsis mainly in the seed coat. Proanthocyanidin is a condensed tannin, or polymeric flavonol.
